1-naphthylacetamide: biotransformation pathway (enviPath, EAWAG-SOIL)

Under aerobic conditions, the study of De Vette et al. (2001) only enables us to obtain an incomplete route of degradation. 1-NAD degrades in soil forming 1-NAA, a major metabolite (max. of 76.2% of AR after one day). However, this study does not permit to have a complete view on the route of degradation of the metabolites. The fate of 1- NAA is not clearly determined in soil. In addition, it is not possible to conclude on the route of degradation of the naphthalene moiety as no study was conducted with 14C-naphtyl molecule. Despite the fact the study is not validated, the decline of 1-NAD was very rapid (DT90 ~ 2 days) and happened when the mass balance was still fully acceptable for the sandy loam soil. For the humic soil, the DT90 is achieved after 2 days when the mass balance may be already quite poor. However, and for the humic soil, it is considered that these data can be used to determine a kinetic pattern but this will have to be confirmed when new data are available. As a consequence, the DT50 of 1-NAD can be considered as acceptable with a value of 0.058 day for the sandy loam soil and 0.519 day for the humic sandy soil. From the additional report: The route and rate of degradation of 14C-NAD in four soils incubated under aerobic conditions at 20 °C were investigated. 14C-NAD degraded rapidly to in all four soils with DT50 values of 0.39, 0.4, 0.4 and 1.42 days in soils I, II, III and IV, respectively. Besides the parent compound two major metabolites were identified by co-chromatography as 14C- Naphthylacetic acid (M1 (NAA)) and 14C-1-naphthoic acid (M2 (R2)). M1 (NAA) reached maximum amounts of 54.7-73.9% of applied in the four soils. By day 28 it had declined to 2.6% of applied or less for all soils. The DT50 values of M1 were 2.92, 3.14, 2.74 and 2.9 days in soils I, II, III and IV, respectively. M2 (R2) reached maximum amounts of 13.1-22.4% of applied in the four soils. By day 28 it had declined to 2.5% of applied or less for all soils. The DT50 values of M2 were 1.25, 0.99, 2.13 and 0.59 days in soils I, II, III and IV, respectively. High mineralisation of the radioactive residues to radiolabelled carbon dioxide was observed in all soils reaching maximum levels of 65.9%, 68.7%, 52.7% and 62.9% of the applied radioactivity for soils I to IV, respectively, on day 28. The amount of non-extractable radioactivity was also significant, amounting to maximum mean values of 24.3% to 27.9% of the applied radioactivity during the 28-day incubation period. By the end of the study (day 28), the level of bound residues had declined slightly. Organic matter fractionation on day 14 indicated that the majority of the non-extractable radioactivity was bound to the immobile humic acids and humins (18.9-22.4% of the applied radioactivity). Lower amounts of radioactivity (4.6-6.0% of applied) were detected in the more mobile fulvic acid fraction. The main degradation pathway of 1-Naphthylacetamide (1-NAD) in soil proceeds via biodegradation beyond 14C-Napthylacetic acid (NAA) and 14C-1-napthoic acid as the major degradation intermediates and several minor and transient fractions. In addition, a significant 14CO2 production and the formation of bound residues was observed